Positive regulation of cholesterol biosynthesis by PAQR3 by anchoring SREBF1-SCAP complex to the Golgi. (Human)
GO-CAM causal activity model. Organism: Homo sapiens.
Gene products: INSIG1, KPNB1, MBTPS1, MBTPS2, PAQR3, SCAP, SREBF1

Activities:
1. protein sequestering activity, enabled by INSIG1 [PMID 15899885, PMID 32322062]
   input: SREBF1 [PMID 15899885, PMID 32322062]; SCAP [PMID 32322062]
   occurs in: endoplasmic reticulum membrane [PMID 32322062]
   part of: SREBP-SCAP complex retention in endoplasmic reticulum (part of negative regulation of cholesterol biosynthetic process) [PMID 15899885, PMID 32322062]
   small-molecule activator (+): cholesterol
   is causally upstream of, negative effect (-) step 3 (MBTPS1 serine-type endopeptidase activity) [PMID 15899885, PMID 32322062]

2. protein-membrane adaptor activity, enabled by PAQR3 [PMID 26311497]
   input: SCAP [PMID 26311497]
   occurs in: Golgi membrane [PMID 26311497]
   part of: protein retention in Golgi apparatus (part of positive regulation of SREBP signaling pathway (part of positive regulation of cholesterol biosynthetic process)) [PMID 26311497]
   is causally upstream of, positive effect (+) step 3 (MBTPS1 serine-type endopeptidase activity) [PMID 26311497]

3. serine-type endopeptidase activity, enabled by MBTPS1 [PMID 11163209, PMID 21719679]
   input: SREBF1 [PMID 21719679]
   occurs in: Golgi membrane [PMID 9990022]
   part of: membrane protein intracellular domain proteolysis (part of positive regulation of cholesterol biosynthetic process) [PMID 21719679]
   provides input for step 4 (MBTPS2 metalloendopeptidase activity) [PMID 11163209, PMID 21719679]

4. metalloendopeptidase activity, enabled by MBTPS2 [PMID 11163209]
   input: SREBF1 [PMID 11163209]
   occurs in: Golgi membrane [PMID 16417584]
   part of: protein maturation (part of positive regulation of cholesterol biosynthetic process) [PMID 11163209]
   is causally upstream of, positive effect (+) step 5 (KPNB1 nuclear import signal receptor activity) [PMID 11163209]

5. nuclear import signal receptor activity, enabled by KPNB1 [PMID 14645851]
   input: SREBF1 [PMID 14645851]
   occurs in: cytoplasm [PMID 11891849]
   part of: NLS-bearing protein import into nucleus (part of positive regulation of cholesterol biosynthetic process) [PMID 14645851]
   is causally upstream of, positive effect (+) step 6 (SREBF1 DNA-binding transcription factor activity, RNA polymerase II-specific) [GO_REF:0000024]

6. DNA-binding transcription factor activity, RNA polymerase II-specific, enabled by SREBF1 [PMID 12177166, PMID 32497488]
   occurs in: nucleus [PMID 32497488]
   part of: positive regulation of cholesterol biosynthetic process [PMID 12177166]